# Bolasterone (USAN/INN)
KEGG drug D03144

Properties:
- Formula: C21H32O2
- Exact mass: 316.2402
- Mol weight: 316.48

Efficacy:
- Anabolic, Androgen receptor agonist

Targets:
- NR3C4 (AR)

Class:
- Hormonal agent
- DG01590  Androgen receptor agonist
- DG01605  Anabolic steroid

Classification:
- Drug groups > Hormonal agent > DG01590  Androgen receptor agonist > DG01605  Anabolic steroid
- Target-based classification of drugs > Nuclear receptors > Estrogen like receptors > 3-Ketosteroid receptor > NR3C4 (AR)

Comment:
- Androstene derivative
- Same as: C14475

Cross-references:
- CAS: 1605-89-6
- PubChem: 17397298
- LigandBox: D03144
- NIKKAJI: J7.528K
